Reaction: biphenyl-2,3-diol + O2 = H(+) + 2-hydroxy-6-oxo-6-phenylhexa-2,4-dienoate
Mass and charge balanced.
Compounds:
- biphenyl-2,3-diol (MNXM1143; chebi:16205), C12H10O2, charge 0, SMILES OC1=CC=CC(C2=CC=CC=C2)=C1O
- O2 (MNXM735438; chebi:15379), O2, charge 0, SMILES O=O
- H(+) (MNXM1; mnx:PROTON), H, charge 1, SMILES [H+]
- 2-hydroxy-6-oxo-6-phenylhexa-2,4-dienoate (MNXM727620; chebi:58284), C12H9O4, charge -1, SMILES O=C([O-])C(O)=CC=CC(=O)C1=CC=CC=C1

The same reaction in each source database:
- Rhea: biphenyl-2,3-diol + O2 = 2-hydroxy-6-oxo-6-phenylhexa-2,4-dienoate + H(+)
- SABIO-RK: O2 + Biphenyl-2,3-diol = 2-Hydroxy-6-oxo-6-phenylhexa-2,4-dienoate

Names: 3,4-dihydroxy-9,10-secoandrosta-1,3,5(10)-triene-9,17-dione 4,5-dioxygenase; biphenyl-2,3-diol 1,2-dioxygenase
EC numbers: 1.13.11.25 (3,4-dihydroxy-9,10-secoandrosta-1,3,5(10)-triene-9,17-dione 4,5-dioxygenase); 1.13.11.39 (biphenyl-2,3-diol 1,2-dioxygenase)
Source identifiers: Rhea 14413, SABIO-RK 3256
MetaNetX MNXR151412
